7-8-Dihydroxyacyl-acyl-carrier-proteins (cpd36671) in ModelSEED biochemistry

formula C27H49N3O11PR3S, charge 0; SMILES *CCCCCC(O)C(O)CCCCCC(=O)SCCNC(=O)CCNC(=O)[C@H](O)C(C)(C)COP(=O)([O-])OC[C@H]([NH2+]*)C(*)=O

Synonyms: a 7,8-dihydroxy-long-chain acyl-[acp]

MetaCyc 7-8-Dihydroxyacyl-acyl-carrier-proteins

Formed in:
- O2 + 2 H+ + Reduced-flavodoxins + 7-Hydroxyacyl-acyl-carrier-proteins <=> H2O + Oxidized-flavodoxins + 7-8-Dihydroxyacyl-acyl-carrier-proteins (rxn43357)
Consumed in:
- O2 + Reduced-flavodoxins + 7-8-Dihydroxyacyl-acyl-carrier-proteins <=> 2 H2O + Oxidized-flavodoxins + n-Alkanals + 7-Oxoheptanoyl-ACPs (rxn47825)